A drug

Properties
Formula: C7H11N3O4
Exact mass: 201.075
Mol weight: 201.1799

Efficacy
Antiprotozoal (trichomonas)

Class
Antiparasitic
DG01884  Imidazole antiprotozoal

This drug is Misonidazole (USAN/INN).
KEGG drug D05052

Comment
Nitroimidazole derivative

Cross-references
CAS: 13551-87-6
PubChem: 47206779
ChEMBL: CHEMBL42161
LigandBox: D05052
NIKKAJI: J2.739A
